# Yohimbine Predicted Metabolism Pathway (SMP0174623, PW176298)

Organism: Homo sapiens
Category: Metabolite Pathway / Metabolic

## Description
Metabolites of Yohimbine are predicted with biotransformer.

## Proteins
Cytochrome P450 3A4 (CYP3A4, P08684)

## Compounds and other labels in the diagram
Liver; Yohimbine

## References
PMID 35536252, PMID 11181494, PMID 3460094, PMID 3267210